# hsa-miR-3682-3p

Organism: Homo sapiens
Source: miRTarBase
Content: experimentally tested microRNA to target interactions; genes are those of the organism named

Repressed targets with strong evidence (1):
- PHLDA1 (pleckstrin homology like domain family A member 1): Luciferase reporter assay, Western blotting, Immunohistochemistry (IHC), qRT-PCR, Flow cytometry; PMID 33033502

Weak evidence from HITS-CLIP, PMID 19536157 (2):
- SMC2 (structural maintenance of chromosomes 2)
- NUP50 (nucleoporin 50)

Weak evidence from HITS-CLIP, PMID 23313552 (1):
- CAPZA1 (capping actin protein of muscle Z-line subunit alpha 1)

Weak evidence from HITS-CLIP, PMID 23824327 (2):
- KCNK2 (potassium two pore domain channel subfamily K member 2)
- CEP70 (centrosomal protein 70)

Weak evidence from PAR-CLIP, PMID 20371350 (5):
- RIMBP3C (RIMS binding protein 3C)
- KIF21A (kinesin family member 21A)
- POTED (POTE ankyrin domain family member D)
- ZNF680 (zinc finger protein 680)
- DOCK7 (dedicator of cytokinesis 7)

Weak evidence from PAR-CLIP, PMID 21572407 (2):
IL7R, TXLNG

Weak evidence from PAR-CLIP, PMID 22012620 (5):
- ZNF853 (zinc finger protein 853)
- GGA2 (golgi associated, gamma adaptin ear containing, ARF binding protein 2)
- CNNM2 (cyclin and CBS domain divalent metal cation transport mediator 2)
- TMEM200C (transmembrane protein 200C)
- WLS (Wnt ligand secretion mediator)

Weak evidence from PAR-CLIP, PMID 22100165 (7):
AGK, AQR, ARSL, ATIC, KLHDC10, STARD5, ZMYM2

Weak evidence from PAR-CLIP, PMID 22291592 (1):
- NUS1 (NUS1 dehydrodolichyl diphosphate synthase subunit)

Weak evidence from PAR-CLIP, PMID 23446348 (10):
MAML3, SLC37A4, LINC02872, UBA6, CACNG7, IRF2BP2, XPNPEP2, GLO1, BCAS2, PCBP2

Weak evidence from PAR-CLIP, PMID 23592263 (7):
- G2E3 (G2/M-phase specific E3 ubiquitin protein ligase)
- PCBP1 (poly(rC) binding protein 1)
- MYLK (myosin light chain kinase)
- SACK1C (scaffolding CK1 anchoring protein C)
- TTC14 (tetratricopeptide repeat domain 14)
- TCEA1 (transcription elongation factor A1)
- ZNF460 (zinc finger protein 460)

Weak evidence from PAR-CLIP, PMID 24398324 (3):
GARIN1A, SRRT, ZNF442

Weak evidence from PAR-CLIP, PMID 27292025 (2):
- ITGA3 (integrin subunit alpha 3)
- TERT (telomerase reverse transcriptase)
